Reaction: diphosphate (MNXM11) + all-trans-octaprenyl diphosphate (MNXM1372305) = all-trans-heptaprenyl diphosphate (MNXM731634) + isopentenyl diphosphate (MNXM83)
Mass and charge balanced.
Compounds:
- diphosphate (MNXM11; chebi:33019), HO7P2, charge -3, SMILES [H]OP(=O)([O-])OP(=O)([O-])[O-]
- all-trans-octaprenyl diphosphate (MNXM1372305; chebi:57711), C40H65O7P2, charge -3, SMILES CC(C)=CCC/C(C)=C/CC/C(C)=C/CC/C(C)=C/CC/C(C)=C/CC/C(C)=C/CC/C(C)=C/CC/C(C)=C/COP(=O)([O-])OP(=O)([O-])[O-]
- all-trans-heptaprenyl diphosphate (MNXM731634; chebi:58206), C35H57O7P2, charge -3, SMILES CC(C)=CCC/C(C)=C/CC/C(C)=C/CC/C(C)=C/CC/C(C)=C/CC/C(C)=C/CC/C(C)=C/COP(=O)([O-])OP(=O)([O-])[O-]
- isopentenyl diphosphate (MNXM83; chebi:128769), C5H9O7P2, charge -3, SMILES C=C(C)CCOP(=O)([O-])OP(=O)([O-])[O-]

The same reaction in each source database:
- KEGG: all-trans-Octaprenyl diphosphate + Diphosphate <=> all-trans-Heptaprenyl diphosphate + Isopentenyl diphosphate
- ModelSEED: PPi + H+ + Farnesylfarnesylgeraniol = Isopentenyldiphosphate + all-trans-Heptaprenyl diphosphate
- ModelSEED: Isopentenyldiphosphate + all-trans-Heptaprenyl diphosphate = PPi + H+ + Farnesylfarnesylgeraniol

Names: R05611; trans-heptaprenyltranstransferase; OPPSYN-RXN.r.plantexp.ALL-TRANS-HEPTAPRENYL-DIPHOSPHATE_OCTAPRENYL-DIPHOSPHATE; OPPSYN-RXN.d.plantexp.ALL-TRANS-HEPTAPRENYL-DIPHOSPHATE_OCTAPRENYL-DIPHOSPHATE; OPPSYN-RXN.c.plantexp.ALL-TRANS-HEPTAPRENYL-DIPHOSPHATE_OCTAPRENYL-DIPHOSPHATE
EC numbers: 2.5.1.-
Source identifiers: KEGG R05611, ModelSEED rxn12008, ModelSEED rxn31768, ModelSEED rxn31769, ModelSEED rxn37609
MetaNetX MNXR109713
